AMP biosynthesis via de novo pathway in Marinobacter nauticus (strain ATCC 700491 / DSM 11845 / VT8) (Marinobacter aquaeolei)

Class: Purine metabolism

Sub-pathway: AMP from IMP
Step 1 of 2: Adenylosuccinate synthetase, gene purA (Maqu_2764), UniProt A1U4C0, EC 6.3.4.4
  IMP + L-aspartate + GTP = N(6)-(1,2-dicarboxyethyl)-AMP + GDP + phosphate + 2 H(+) [RHEA:15753]
  Cofactors: Mg(2+)
  Location: Cytoplasm
  Evidence for the pathway: by sequence model
